ADCY5 (adenylate cyclase 5)
Signalling relations curated in SPIKE. Organism: Homo sapiens.

- Member of: ADCY (family); Adenylate cyclase [plasma membrane] (family)
- Upstream: PRKCD activates (+) ADCY5 by transcription regulation [Larivi?re 2007, PMID 17185372]
- Upstream: PRKCE activates (+) ADCY5 by transcription regulation [Larivi?re 2007, PMID 17185372]
- Downstream: ADCY5 activates (+) cAMP [Larivi?re 2007, PMID 17185372]